Kinetic measurements of one enzymatic reaction
Gallus gallus: enzyme, GBE (Q5QRU6). Source: Oxygen supply from the bird's eye perspective: globin E is a respiratory protein in the chicken retina (PMID 21622558).
  - forward direction; tissue retina

Reaction: O2 + GbE <-> GbE-O2 complex (SABIO-RK)